Equation: nicotinamide + S-adenosyl-L-methionine = 1-methylnicotinamide + S-adenosyl-L-homocysteine
Left side:
- nicotinamide: CHEBI:17154; formula C6H6N2O, charge 0; SMILES NC(=O)c1cccnc1
- S-adenosyl-L-methionine [S-adenosyl-L-methionine zwitterion]: CHEBI:59789; formula C15H23N6O5S, charge 1; SMILES C[S+](CC[C@H]([NH3+])C(=O)[O-])C[C@H]1O[C@@H](n2cnc3c(N)ncnc32)[C@H](O)[C@@H]1O
Right side:
- 1-methylnicotinamide: CHEBI:16797; formula C7H9N2O, charge 1; SMILES C[n+]1cccc(C(N)=O)c1
- S-adenosyl-L-homocysteine [S-adenosyl-L-homocysteine zwitterion]: CHEBI:57856; formula C14H20N6O5S, charge 0; SMILES Nc1ncnc2c1ncn2[C@@H]1O[C@H](CSCC[C@H]([NH3+])C(=O)[O-])[C@@H](O)[C@H]1O
Reaction SMILES (left to right): NC(=O)C1=CC=CN=C1.C[S+](CC[C@H]([NH3+])C(=O)[O-])C[C@H]1O[C@@H](N2C=NC3=C2N=CN=C3N)[C@H](O)[C@@H]1O>>C[N+]1=CC(C(N)=O)=CC=C1.NC1=NC=NC2=C1N=CN2[C@@H]1O[C@H](CSCC[C@H]([NH3+])C(=O)[O-])[C@@H](O)[C@H]1O
Status: approved, chemically balanced.

Enzymes curated in Swiss-Prot (4 proteins, 4 organisms):
- Homo sapiens (Human): NNMT (P40261; physiological direction left-to-right; experimental; PMID:21823666, PMID:23455543, PMID:8182091, PMID:31043742)
- Mus musculus (Mouse): Nnmt (O55239; physiological direction left-to-right; experimental; PMID:26168293, PMID:29483571)
- Caenorhabditis elegans: anmt-1 (P34254; by similarity)
- Sus scrofa (Pig): NNMT (Q06AV1; physiological direction left-to-right; by similarity)

Literature: PMID:34680055, PMID:8182091, PMID:9726248

Enzyme classification: EC 2.1.1.1, nicotinamide N-methyltransferase
Gene Ontology function: GO:0008112 nicotinamide N-methyltransferase activity
Cross-references: MetaCyc NICOTINAMIDE-N-METHYLTRANSFERASE-RXN; Reactome R-HSA-5359451.3; KEGG R01269
Rhea entry RHEA:23884.
